YNCO0005W (SGD:S000006675)
GO-CAM causal activity model. Organism: Saccharomyces cerevisiae S288C.

Annotated activities:
- YNCO0005W acts in translational elongation [curator inference: PMID 9023104]
- YNCO0005W has triplet codon-amino acid adaptor activity [match to sequence model: PMID 9023104]
Other statements:
- YNCO0005W (located in cytosol) [curator inference: PMID 9023104]